ceramide phosphoethanolamine synthase / phosphatidylethanolamine phospholipase C
KEGG ortholog K22697
Symbol: SAMD8
EC: 2.7.8.48, 3.1.4.62

## Reactions catalysed
* Phosphatidylethanolamine + H2O <=> 1,2-Diacyl-sn-glycerol + Ethanolamine phosphate (R02052)
* Phosphatidylethanolamine + N-Acylsphingosine <=> Ceramide phosphoethanolamine + 1,2-Diacyl-sn-glycerol (R13541)

## Pathways
* Glycerophospholipid metabolism (map00564)
* Sphingolipid metabolism (map00600)
* Biosynthesis of secondary metabolites (map01110)

## Functional classification
* KEGG Orthology (KO) > Brite Hierarchies > Protein families: genetic information processing > Membrane trafficking
* Enzymes > 2. Transferases > 2.7  Transferring phosphorus-containing groups > 2.7.8  Transferases for other substituted phosphate groups > 2.7.8.48  ceramide phosphoethanolamine synthase
* Enzymes > 3. Hydrolases > 3.1  Acting on ester bonds > 3.1.4  Phosphoric-diester hydrolases > 3.1.4.62  phosphatidylethanolamine phospholipase C
* Membrane trafficking > Endoplasmic reticulum (ER) - Golgi transport > Others > Others

## Genes in model organisms
* Homo sapiens (human): SAMD8
* Mus musculus (house mouse): Samd8
* Drosophila melanogaster (fruit fly): SMSr
* Caenorhabditis elegans (nematode): F53B1.2
* Rattus norvegicus (rat): Samd8
* Danio rerio (zebrafish): samd8a, samd8b

## References
* Vacaru AM et al. Sphingomyelin synthase-related protein SMSr controls ceramide homeostasis in the ER. J Cell Biol 185:1013-27 (2009) doi:10.1083/jcb.200903152
